Drug: Clindamycin phosphate (JP18/USP)
KEGG drug D01073
Also called: Cleocin (TN); Dalacin-S (TN); Evoclin (TN)

## Properties
Formula: C18H34ClN2O8PS
Exact mass: 504.1462
Mol weight: 504.96

## Efficacy
Antibacterial, Protein biosynthesis inhibitor

## Diseases
Infections due to susceptible strains of Streptococci
Acne vulgaris

## Targets
50S ribosomal subunit

## Pathways of the targets
Ribosome (ko03010)

## Class
Antibacterial
DG01578  Lincosamide antibiotic

## Products
CLINDACIN (Medimetriks Pharmaceuticals), CLINDACIN ETZ (Medimetriks Pharmaceuticals), CLINDACIN P (Medimetriks Pharmaceuticals), CLINDAMYCIN (Henry Schein), CLINDAMYCIN (Medical Purchasing Solutions), CLINDAMYCIN (Medical Purchasing Solutions), CLINDAMYCIN (Medical Purchasing Solutions), CLINDAMYCIN (Medical Purchasing Solutions), CLINDAMYCIN (Sagent Pharmaceuticals), CLINDAMYCIN IN 5 PERCENT DEXTROSE (Civica), CLINDAMYCIN IN 5 PERCENT DEXTROSE (Sandoz), CLINDAMYCIN PHOAPHATE TOPICAL SOLUTION USP, 1% (Encube Ethicals Private Limited), CLINDAMYCIN PHOAPHATE TOPICAL SOLUTION USP, 1% (Northstar Rx LLC), CLINDAMYCIN PHOAPHATE TOPICAL SOLUTION, 1% (Preferred Pharmaceuticals), CLINDAMYCIN PHOAPHATE TOPICAL USP, 1% (A-S Medication Solutions), CLINDAMYCIN PHOSPHATE (A-S Medication Solutions), CLINDAMYCIN PHOSPHATE (A-S Medication Solutions), CLINDAMYCIN PHOSPHATE (A-S Medication Solutions), CLINDAMYCIN PHOSPHATE (A-S Medication Solutions), CLINDAMYCIN PHOSPHATE (A-S Medication Solutions), CLINDAMYCIN PHOSPHATE (A-S Medication Solutions), CLINDAMYCIN PHOSPHATE (Alembic Pharmaceuticals Limited), CLINDAMYCIN PHOSPHATE (Alembic Pharmaceuticals), CLINDAMYCIN PHOSPHATE (Amneal Pharmaceuticals NY LLC), CLINDAMYCIN PHOSPHATE (Amneal Pharmaceuticals NY LLC), CLINDAMYCIN PHOSPHATE (Baxter Healthcare Company), CLINDAMYCIN PHOSPHATE (Baxter Healthcare Company), CLINDAMYCIN PHOSPHATE (Baxter Healthcare Corporation), CLINDAMYCIN PHOSPHATE (Bryant Ranch Prepack), CLINDAMYCIN PHOSPHATE (Bryant Ranch Prepack), CLINDAMYCIN PHOSPHATE (Bryant Ranch Prepack), CLINDAMYCIN PHOSPHATE (Bryant Ranch Prepack), CLINDAMYCIN PHOSPHATE (Bryant Ranch Prepack), CLINDAMYCIN PHOSPHATE (Bryant Ranch Prepack), CLINDAMYCIN PHOSPHATE (Bryant Ranch Prepack), CLINDAMYCIN PHOSPHATE (Bryant Ranch Prepack), CLINDAMYCIN PHOSPHATE (Bryant Ranch Prepack), CLINDAMYCIN PHOSPHATE (Bryant Ranch Prepack), CLINDAMYCIN PHOSPHATE (Bryant Ranch Prepack), CLINDAMYCIN PHOSPHATE (Bryant Ranch Prepack), CLINDAMYCIN PHOSPHATE (Bryant Ranch Prepack), CLINDAMYCIN PHOSPHATE (Carnegie Pharmaceuticals), CLINDAMYCIN PHOSPHATE (E. Fougera & Co. a division of Fougera Pharmaceuticals), CLINDAMYCIN PHOSPHATE (E. Fougera & Co. a division of Fougera Pharmaceuticals), CLINDAMYCIN PHOSPHATE (Encube Ethicals Private Limited), CLINDAMYCIN PHOSPHATE (Encube Ethicals Private Limited), CLINDAMYCIN PHOSPHATE (GLENMARK PHARMACEUTICALS), CLINDAMYCIN PHOSPHATE (GLENMARK PHARMACEUTICALS), CLINDAMYCIN PHOSPHATE (Glasshouse Pharmaceuticals Limited Canada), CLINDAMYCIN PHOSPHATE (Lifsa Drugs LLC), CLINDAMYCIN PHOSPHATE (Mylan Pharmaceuticals), CLINDAMYCIN PHOSPHATE (Mylan Pharmaceuticals), CLINDAMYCIN PHOSPHATE (NORTHSTAR RX LLC), CLINDAMYCIN PHOSPHATE (NORTHSTAR RX LLC), CLINDAMYCIN PHOSPHATE (Oceanside Pharmaceuticals), CLINDAMYCIN PHOSPHATE (Padagis Israel Pharmaceuticals), CLINDAMYCIN PHOSPHATE (Padagis Israel Pharmaceuticals), CLINDAMYCIN PHOSPHATE (Padagis Israel Pharmaceuticals), CLINDAMYCIN PHOSPHATE (Padagis Israel Pharmaceuticals), CLINDAMYCIN PHOSPHATE (Padagis Israel Pharmaceuticals), CLINDAMYCIN PHOSPHATE (Preferred Pharmaceuticals), CLINDAMYCIN PHOSPHATE (Preferred Pharmaceuticals), CLINDAMYCIN PHOSPHATE (Solaris Pharma Corporation), CLINDAMYCIN PHOSPHATE (Solaris Pharma Corporation), CLINDAMYCIN PHOSPHATE (Sun Pharmaceutical Industries), CLINDAMYCIN PHOSPHATE (Sun Pharmaceutical Industries), CLINDAMYCIN PHOSPHATE (Taro Pharmaceuticals U.S.A.), CLINDAMYCIN PHOSPHATE (Taro Pharmaceuticals U.S.A.), CLINDAMYCIN PHOSPHATE (Viona Pharmaceuticals), CLINDAMYCIN PHOSPHATE (Viona Pharmaceuticals), CLINDAMYCIN PHOSPHATE (Zydus Lifesciences Limited), CLINDAMYCIN PHOSPHATE (Zydus Lifesciences Limited), CLINDAMYCIN PHOSPHATE (i3 Pharmaceuticals)

## Classification
Anatomical Therapeutic Chemical (ATC) classification > D DERMATOLOGICALS > D10 ANTI-ACNE PREPARATIONS > D10A ANTI-ACNE PREPARATIONS FOR TOPICAL USE > D10AF Antiinfectives for treatment of acne > D10AF01 Clindamycin
Anatomical Therapeutic Chemical (ATC) classification > G GENITO URINARY SYSTEM AND SEX HORMONES > G01 GYNECOLOGICAL ANTIINFECTIVES AND ANTISEPTICS > G01A ANTIINFECTIVES AND ANTISEPTICS, EXCL. COMBINATIONS WITH CORTICOSTEROIDS > G01AA Antibiotics > G01AA10 Clindamycin
Anatomical Therapeutic Chemical (ATC) classification > J ANTIINFECTIVES FOR SYSTEMIC USE > J01 ANTIBACTERIALS FOR SYSTEMIC USE > J01F MACROLIDES, LINCOSAMIDES AND STREPTOGRAMINS > J01FF Lincosamides > J01FF01 Clindamycin
USP drug classification > Antibacterials > Antibacterials, Other > Clindamycin
USP drug classification > Dermatological Agents > Topical Anti-infectives > Antibacterials, Dermatological > Clindamycin
Therapeutic category of drugs in Japan > 2  Agents affecting individual organs > 26  Epidermides > 263  Suppurative dermatosis agents > 2634  Antibiotics for external use
Therapeutic category of drugs in Japan > 6  Agents against pathologic organisms and parasites > 61  Antibiotics > 611  Acting mainly on gram-positive bacteria > 6112  Lincomycins
Drug groups > Antibacterial > DG01578  Lincosamide antibiotic > DG00435  Clindamycin
Drug classes > Antibacterial > DG01578  Lincosamide antibiotic
Antimicrobials > Antibacterials > Protein biosynthesis inhibitor > Lincosamide
Drugs listed in the Japanese Pharmacopoeia > Chemicals
Prodrugs [br08324.html]

## Comment
Semisynthetic lincosamide
Active form of prodrug: Clindamycin
Same as: C11728
Therapeutic category: 2634 6112
ATC code: D10AF01 G01AA10 J01FF01
Chemical structure group: DG00435
Product (DG00435): D00277<US> D01073<JP/US> D01990<US> D02132<JP/US>
Product (mixture): D10602<JP/US> D11084<US> D12969<US>

## Cross-references
CAS: 24729-96-2
PubChem: 7848136
ChEBI: 201756 3746
LigandBox: D01073
NIKKAJI: J286.383I
